MNXR172701: L-iditol 2-dehydrogenase

Reaction: NADH + Unknown = (R)-1,2-Pentanediol + NAD(+)
Not balanced or not checked.
Compounds:
- NADH (MNXM10; chebi:57945), C21H27N7O14P2, charge -2, SMILES NC(=O)C1=CN([C@@H]2O[C@H](COP(=O)([O-])OP(=O)([O-])OC[C@H]3O[C@@H](N4C=NC5=C4N=CN=C5N)[C@H](O)[C@@H]3O)[C@@H](O)[C@H]2O)C=CC1
- Unknown (MNXM1104963; sabiorkM:7)
- (R)-1,2-Pentanediol (MNXM1100106; sabiorkM:30841)
- NAD(+) (MNXM8; chebi:57540), C21H26N7O14P2, charge -1, SMILES NC(=O)C1=CC=C[N+]([C@@H]2O[C@H](COP(=O)([O-])OP(=O)([O-])OC[C@H]3O[C@@H](N4C=NC5=C4N=CN=C5N)[C@H](O)[C@@H]3O)[C@@H](O)[C@H]2O)=C1
EC numbers: 1.1.1.14 (L-iditol 2-dehydrogenase)

The same reaction in each source database:
- SABIO-RK 14894: NAD+ + (R)-1,2-Pentanediol = Unknown + NADH + H+
